3-Sulfino-L-alanine + NAD+ + H2O <=> 3-Sulfinylpyruvate + Ammonia + NADH + H+
KEGG reaction R02618

## Equation
3-Sulfino-L-alanine + NAD+ + H2O <=> 3-Sulfinylpyruvate + Ammonia + NADH + H+

## Compounds
* H2O (C00001, H2O)
* NAD+ (C00003, C21H28N7O14P2)
* NADH (C00004, C21H29N7O14P2)
* Ammonia (C00014, NH3)
* H+ (C00080, H)
* 3-Sulfino-L-alanine (C00606, C3H7NO4S)
* 3-Sulfinylpyruvate (C05527, C3H4O5S)

## Substrate-product pairs
* NAD+ / NADH (RC00001)
* 3-Sulfino-L-alanine / 3-Sulfinylpyruvate (RC00006)

## Pathways
* Cysteine and methionine metabolism (map00270)

## Enzymes
* (EC 1.4.1.-)

## Comment
* cysteine sulfinic acid deaminase
